CHRNB3: pathway-derived functional interactions
Reactome functional interaction network. Organism: Homo sapiens.

CHRNB3 is functionally linked, without direction, to [same complex] CHRNA2, CHRNA4, CHRNA6, CHRNA7, CHRNB4.